Curated chemical-gene interactions, Comparative Toxicogenomics Database
Organism: Rattus norvegicus

Interactions in context:
- [CYP2A2 protein co-treated with NADP co-treated with Glutathione] results in increased glutathionylation of and results in increased activity of the compound (PMID 20825217)
- [CYP3A2 protein co-treated with NADP co-treated with Glutathione] results in increased glutathionylation of and results in increased activity of the compound (PMID 20825217)
- [CYP3A23-3A1 protein co-treated with NADP co-treated with Glutathione] results in increased glutathionylation of and results in increased activity of the compound (PMID 20825217)

Compound: 7-methoxy-N-((6-(3-methylisothiazol-5-yl)-(1,2,4)triazolo(4,3-b)pyridazin-3-yl)methyl)-1,5-naphthyridin-4-amine (MeSH C556297)
